Paqr7: innate immunity interactions
Curated in InnateDB. Organism: Mus musculus.

Tal1 interacts with Paqr7 (physical association; Paqr7 dna). chromatin immunoprecipitation assay, hematopoietic progenitor cell, hematopoietic cell line, PMID 19346495